Regulated entity: RANBP9
Type: protein
Organism: Homo sapiens
Identifier: Q96S59
Protein name: Ran-binding protein 9

Curated causal relations that act on it:
- MET (Hepatocyte growth factor receptor) up-regulates RANBP9 by binding.
  Evidence (PMID 12147692; Homo sapiens): Our data suggest that ranbpm, functioning as an adaptor protein for the met tyrosine kinase domain, can augment the hgf-met signaling pathway.
- ATM (Serine-protein kinase ATM) up-regulates the activity of RANBP9 by phosphorylation.
  Evidence (PMID 26943034; Homo sapiens): We demonstrate that ATM phosphorylates RanBP9 in response to Ionizing Radiation and mediates its nuclear accumulation.